Text mining of the figure suggests these Homo sapiens genes: TLR2, TLR6, TLR1, MYD88, IRAK4, IRAK1, IRAK2, TRAF6, TLR9, TLR8, TLR3, TLR7, MKKS, TRAF3, TBK1, IRF3, IRF7, TLR5, TLR4

Caption: TLR signaling overview. TLR signaling may be divided into the MyD88-dependent and MyD88-independent (TRIF-dependent) signaling pathways. In the MyD88-dependent pathway, activation of MyD88 from membrane-bound TLR ligation forms complexes with IRAKs1, 2, and 4, leading to an interaction with TRAF6. Ultimately, the NF-κB and MAPK pathways are activated, resulting in the production of inflammatory cytokines. The TRIF-dependent (MyD88-independent) pathway requires TRIF binding to TRAF3, which recruits TBK1 and IKKε, thereby activating IRF3. Endosomal TLRs (3, 7, 8, and 9) act through the IRAK–TRAF6 complex to activate IRF7. Together, IRF3 and IRF7 stimulate type I interferon production.
Paper: The Role of Toll-Like Receptors in Hematopoietic Malignancies. Darlene A. Monlish, et al. Front Immunol. 2016;7:390. PMC5039188, F1
Pathway figure: TLR signaling overview
